Organism: Rattus norvegicus
Source: CORUM 5.0

Subunits:
Acsl1
Cpt1a
Vdac1

Complex: Cpt1a-Acsl1-Vdac1 complex